Organism: Dictyostelium discoideum
Source: Gene Ontology annotations (dictyBase)

Activated targets (1):
- Q8SSS9: target of protein serine/threonine kinase activator activity, direct assay, PMID 21551065

Protein: rab1A
Regulator gene: DDB_G0283757, Rab GTPase
